Organism: Homo sapiens

Complexes listed under this subunit:
- [this subunit] x2 [PDB; PDB:2vcv, PDB:1tdi]

Subunit: GSTA3